EC 6.3.1.11: glutamate--putrescine ligase

Reaction catalysed:
- putrescine + L-glutamate + ATP = gamma-L-glutamylputrescine + ADP + phosphate + H(+)
Other names: gamma-glutamylputrescine synthetase
Comments:
- Forms part of a bacterial putrescine utilization pathway.
Class: Ligases (EC 6.-.-.-) > Forming carbon-nitrogen bonds (EC 6.3.-.-) > Acid--ammonia (or amine) ligases (amide synthases) (EC 6.3.1.-)
Rhea reactions: putrescine + L-glutamate + ATP = gamma-L-glutamylputrescine + ADP + phosphate + H(+) (RHEA:13633)
Cofactors recorded on its proteins: Mg(2+) (2), Mn(2+) (1)
Pathways recorded on its proteins:
- Amine and polyamine degradation; putrescine degradation; 4-aminobutanoate from putrescine (2)

Swiss-Prot proteins (2 in 2 organisms):
- Escherichia coli (strain K12): puuA (P78061)
- Haloferax mediterranei (strain ATCC 33500 / DSM 1411 / JCM 8866 / NBRC 14739 / NCIMB 2177 / R-4) (Halobacterium mediterranei): glnA2 (I3R584)
